Organism: Chlamydia felis (strain Fe/C-56) (Chlamydophila felis)

Member: 2-dehydro-3-deoxyphosphooctonate aldolase, gene kdsA (CF0985), UniProt Q252N1, EC 2.5.1.55
  D-arabinose 5-phosphate + phosphoenolpyruvate + H2O = 3-deoxy-alpha-D-manno-2-octulosonate-8-phosphate + phosphate [RHEA:14053]
  Location: Cytoplasm
  Evidence for the pathway: by sequence model
Member: 3-deoxy-manno-octulosonate cytidylyltransferase, gene kdsB (CF0408), UniProt Q254V8, EC 2.7.7.38
  3-deoxy-alpha-D-manno-oct-2-ulosonate + CTP = CMP-3-deoxy-beta-D-manno-octulosonate + diphosphate [RHEA:23448]
  Location: Cytoplasm
  Function: Activates KDO (a required 8-carbon sugar) for incorporation into bacterial lipopolysaccharide in Gram-negative bacteria.
  Evidence for the pathway: by sequence model

Pathway: lipopolysaccharide biosynthesis (bacterial outer membrane biogenesis) in Chlamydia felis (strain Fe/C-56) (Chlamydophila felis).
